ROS Detoxification in Homo sapiens
Subsystem of Bordbar2011_HumanErythrocyte_MetabolicNetwork (BioModels MODEL1106080000), a genome-scale metabolic model of Homo sapiens. It holds 1 reaction and 1 gene.

reaction | equation | compartment | EC | gene rule | PMID
CAT: catalase | 2 Hydrogen peroxide => 2 H2O + O2 | cytoplasm | 1.11.1.21, 1.11.1.6 | Cat.1 | -